Increased, RDX dose
Key event 1357, AOP-Wiki

Level of organisation: Molecular
Downstream events: Activate, GABA-A receptor; Reduced, GABA-A receptor activation

Part of:
- Molecular events lead to epilepsy (AOP 215, as key event)
- presynaptic neuron 2 repression to epilepsy (AOP 231, as key event)